RHEA:81603: a 3beta-hydroxysteroid + NAD(+) = a 3-oxosteroid + NADH + H(+)

Left side:
- a 3beta-hydroxysteroid [3β-hydroxy steroid]: CHEBI:36836; formula C19H31OR, charge 0; SMILES *C1CCC2C3CCC4C[C@@H](O)CCC4(C)C3CCC12C
- NAD(+) [NAD(1−)]: CHEBI:57540; formula C21H26N7O14P2, charge -1; SMILES NC(=O)c1ccc[n+]([C@@H]2O[C@H](COP(=O)([O-])OP(=O)([O-])OC[C@H]3O[C@@H](n4cnc5c(N)ncnc54)[C@H](O)[C@@H]3O)[C@@H](O)[C@H]2O)c1
Right side:
- a 3-oxosteroid [3-oxo steroid]: CHEBI:47788; formula C19H29OR, charge 0; SMILES *C1CCC2C3CCC4CC(=O)CCC4(C)C3CCC12C
- NADH [NADH(2−)]: CHEBI:57945; formula C21H27N7O14P2, charge -2; SMILES NC(=O)C1=CN([C@@H]2O[C@H](COP(=O)([O-])OP(=O)([O-])OC[C@H]3O[C@@H](n4cnc5c(N)ncnc54)[C@H](O)[C@@H]3O)[C@@H](O)[C@H]2O)C=CC1
- H(+) [hydron]: CHEBI:15378; formula H, charge 1; SMILES [H+]
Reaction SMILES (left to right): *C1CCC2C3CCC4C[C@@H](O)CCC4(C)C3CCC12C.NC(=O)C1=CC=C[N+]([C@@H]2O[C@H](COP(=O)([O-])OP(=O)([O-])OC[C@H]3O[C@@H](N4C=NC5=C4N=CN=C5N)[C@H](O)[C@@H]3O)[C@@H](O)[C@H]2O)=C1>>*C1CCC2C3CCC4CC(=O)CCC4(C)C3CCC12C.NC(=O)C1=CN([C@@H]2O[C@H](COP(=O)([O-])OP(=O)([O-])OC[C@H]3O[C@@H](N4C=NC5=C4N=CN=C5N)[C@H](O)[C@@H]3O)[C@@H](O)[C@H]2O)C=CC1.[H+]
Status: approved, chemically balanced.
Gene Ontology function: GO:0004022 alcohol dehydrogenase (NAD+) activity
Specific form of: a secondary alcohol + NAD(+) = a ketone + NADH + H(+) (RHEA:10740)
General form of 4 reaction(s):
- a 3beta-hydroxy-Delta(5)-steroid + NAD(+) = a 3-oxo-Delta(5)-steroid + NADH + H(+) (RHEA:24076)
- 5alpha-androstane-3beta,17beta-diol + NAD(+) = 17beta-hydroxy-5alpha-androstan-3-one + NADH + H(+) (RHEA:42184)
- 3beta-hydroxy-5alpha-androstan-17-one + NAD(+) = 5alpha-androstan-3,17-dione + NADH + H(+) (RHEA:42188)
- pregnenolone + NAD(+) = pregn-5-ene-3,20-dione + NADH + H(+) (RHEA:43924)
